# mmu-miR-503-5p

Organism: Mus musculus
Source: miRTarBase
Content: experimentally tested microRNA to target interactions; genes are those of the organism named

Repressed targets with strong evidence (2):
- Bcl2 (B cell leukemia/lymphoma 2): Luciferase reporter assay; qRT-PCR, Luciferase reporter assay, Other; PMID 23355742, 19799966
- Bmpr1a (bone morphogenetic protein receptor, type 1A): Luciferase reporter assay, qRT-PCR, Western blot; PMID 27398155

Weak evidence from HITS-CLIP, PMID 21258322 (9):
- Fbxo21 (F-box protein 21)
- Tifab (TRAF-interacting protein with forkhead-associated domain, family member B)
- Bri3bp (Bri3 binding protein)
- Tacc1 (transforming, acidic coiled-coil containing protein 1)
- Piwil1 (piwi-like RNA-mediated gene silencing 1)
- Taok3 (TAO kinase 3)
- Nucleolin (nucleolin multifunctional protein)
- Mapkap1 (mitogen-activated protein kinase associated protein 1)
- Trim2 (tripartite motif-containing 2)

Weak evidence from HITS-CLIP, PMID 23142080 (1):
Gabpa

Weak evidence from HITS-CLIP, PMID 23597149 (1):
- Itsn1 (intersectin 1 (SH3 domain protein 1A))

Weak evidence from HITS-CLIP, PMID 25083871 (3):
- Rnf168 (ring finger protein 168)
- Erlin2 (ER lipid raft associated 2)
- Creb5 (cAMP responsive element binding protein 5)
